# TTYH1
Organism: Homo sapiens
Protein name: Protein tweety homolog 1

Ligands in cell-cell communication lists:
1. GPR37 (Prosaposin receptor GPR37): listed by Cellinker (via LIANA)